OR8A1 (Homo sapiens): relations recorded in Comparative Toxicogenomics Database

OR8A1 is affected by benzo[a]pyrene [PMID 27901495]; pentanal [PMID 26079696].